Candidate Homo sapiens genes, from OCR of the figure and alias matching: NLRP3, AIM2, CASP8, CASP1, BID, CASP3, BAX, IL1B, CASP9

Caption: ASC-mediated switch between pyroptosis and apoptosis: intracellular pathogens and their products lead to activation of the ASC-dependent inflammasome. Strong inflammasome activation preferentially leads to caspase 1 recruitment and activation, and associated pyroptosis, IL-1β and IL-18 activation, and inflammation. Pathogen-derived inhibitors may prevent caspase 1 activation. Weak inflammasome activation promotes ASC-mediated caspase 8 recruitment and activation of the apoptotic pathway. Depending on the signaling cell type (type I or II), the mitochondrial signaling pathway may or may not be engaged
Paper: dsDNA ASCs for caspase 8-mediated apoptosis. T Grabinger, et al. Cell Death Differ. 2013 Sep;20(9):1128-1130. PMC3741506, Figure 1
Pathway figure: ASC-mediated switch between pyroptosis and apoptosis: intracellular pathogens and their products lead to activation of the ASC-dependent inflammasome
